Regulator: CREBZF (CREB/ATF bZIP transcription factor)
Species: Homo sapiens
Database: CollecTRI2
Regulator class: DNA-binding transcription factor
Content: signed links from curated resources and from text mining of abstracts (ExTRI2); counts in brackets are statements of an increase or a decrease

Activated targets (14):
- SPP1 (secreted phosphoprotein 1): ExTRI2 (2 up, 0 down); PMID 36680394
- NR5A1 (nuclear receptor subfamily 5 group A member 1): ExTRI2; PMID 31124138
- BAX (BCL2 associated X, apoptosis regulator): ExTRI2; PMID 30413092
- EGR1 (early growth response 1): ExTRI2; PMID 18719857
- NR4A1 (nuclear receptor subfamily 4 group A member 1): ExTRI2; PMID 31124138
- TP53 (tumor protein p53): ExTRI2 (4 up, 0 down); PMID 22983008
- POU4F1 (POU class 4 homeobox 1): ExTRI2 (2 up, 0 down); PMID 22798206
- CYP17A1 (cytochrome P450 family 17 subfamily A member 1): ExTRI2 (2 up, 0 down); PMID 31124138
- HSD17B4 (hydroxysteroid 17-beta dehydrogenase 4): ExTRI2 (2 up, 0 down); PMID 31124138
- ATG3 (autophagy related 3): ExTRI2; PMID 30867818
- CASP3 (caspase 3): ExTRI2; PMID 30413092
- CRTC2 (CREB regulated transcription coactivator 2): ExTRI2; PMID 29950523
- NGFR (nerve growth factor receptor): ExTRI2; PMID 19016376, 18719857
- NTRK1 (neurotrophic receptor tyrosine kinase 1): ExTRI2, GEREDB (5 up, 1 down); PMID 19016376, 18719857, 22798206

Repressed targets (33):
- ADAR (adenosine deaminase RNA specific): ExTRI2; PMID 37264406
- ADIPOQ (adiponectin, C1Q and collagen domain containing): ExTRI2 (0 up, 3 down); PMID 25896661
- AR (androgen receptor): ExTRI2; PMID 25199764
- ATF6 (activating transcription factor 6): ExTRI2; PMID 15705566
- BCL2 (BCL2 apoptosis regulator): ExTRI2; PMID 30413092
- BGLAP (bone gamma-carboxyglutamate protein): ExTRI2, NTNU Curated (0 up, 6 down); PMID 24389415
- CCND1 (cyclin D1): ExTRI2; PMID 31469186
- CREB3 (cAMP responsive element binding protein 3): ExTRI2 (0 up, 3 down); PMID 16282471, 15705566
- E2F1 (E2F transcription factor 1): ExTRI2; PMID 18657049
- EREG (epiregulin): ExTRI2; PMID 18657049
- ESRRG (estrogen related receptor gamma): ExTRI2 (0 up, 6 down); PMID 19690166
- FASN (fatty acid synthase): ExTRI2, NTNU Curated (0 up, 2 down); PMID 24265317
- G6PC1 (glucose-6-phosphatase catalytic subunit 1): ExTRI2; PMID 29950523
- HAMP (hepcidin antimicrobial peptide): ExTRI2 (2 up, 7 down); PMID 34679725, 32545266
- HNF4A (hepatocyte nuclear factor 4 alpha): ExTRI2; PMID 19690166
- INSIG1 (insulin induced gene 1): ExTRI2; PMID 29637572
- MITF (melanocyte inducing transcription factor): ExTRI2 (0 up, 4 down); PMID 36499416
- MTOR (mechanistic target of rapamycin kinase): ExTRI2; PMID 37143079
- NKX3-1 (NK3 homeobox 1): ExTRI2; PMID 25199764
- NPEPPS (aminopeptidase puromycin sensitive): ExTRI2; PMID 25199764
- NPY (neuropeptide Y): ExTRI2; PMID 34468315
- NR1H3 (nuclear receptor subfamily 1 group H member 3): ExTRI2, NTNU Curated (0 up, 2 down); PMID 24265317
- NR1I3 (nuclear receptor subfamily 1 group I member 3): ExTRI2; PMID 19690166
- NR3C1 (nuclear receptor subfamily 3 group C member 1): ExTRI2; PMID 19690166
- PCK1 (phosphoenolpyruvate carboxykinase 1): ExTRI2; PMID 29950523
- PDK4 (pyruvate dehydrogenase kinase 4): ExTRI2, NTNU Curated (0 up, 2 down); PMID 19690166
- PPARGC1A (PPARG coactivator 1 alpha): ExTRI2 (0 up, 5 down); PMID 29950523
- RUNX2 (RUNX family transcription factor 2): ExTRI2; PMID 24389415
- SREBF1 (sterol regulatory element binding transcription factor 1): ExTRI2, NTNU Curated (0 up, 2 down); PMID 24265317, 31976003, 30351048, 30359008
- STAT3 (signal transducer and activator of transcription 3): ExTRI2; PMID 31469186, 37143079
- TNFRSF13C (TNF receptor superfamily member 13C): ExTRI2 (0 up, 2 down); PMID 37143079
- TOP2A (DNA topoisomerase II alpha): ExTRI2; PMID 16282471
- XBP1 (X-box binding protein 1): ExTRI2; PMID 22134986

Targets with no sign in the literature, given a negative sign by the database's default rules (5):
- ABCG1 (ATP binding cassette subfamily G member 1): ExTRI2; PMID 30351048
- ACACA (acetyl-CoA carboxylase alpha): NTNU Curated; PMID 24265317
- ESR1 (estrogen receptor 1): ExTRI2; PMID 18657049
- IL17A (interleukin 17A): ExTRI2; PMID 34211461
- PPARG (peroxisome proliferator activated receptor gamma): ExTRI2; PMID 25896661
